Pathway figure: TLR4 signaling pathway
Paper: The Acid–Base Balance and Gender in Inflammation: A Mini-Review. Georges Jacques Casimir, et al. Front Immunol. 2018;9:475. PMC5854649, F1
Automatic matches of the figure's words to Homo sapiens gene names (unchecked): TLR4, TOLLIP, TRAF6, ECSIT, TAB2, IL1B, CD14, BTK, MAL, MYD88, TAB1, IRAK4, IRAK2

Caption: Protein kinases (circled in red) encoded by X-linked genes and involved in the TLR4 signaling pathway, adapted from the study by Akira et al. (). An example of TLR4 signaling pathways is shown to highlight the implication of key X chromosome-linked kinases in the triggering of the inflammatory response. AP1, activator protein 1; BTK, Bruton’s tyrosine kinase; c/EBPβ, CCAAT/enhancer-binding protein β; ECSIT, evolutionary-conserved signaling intermediate in Toll pathway; ERK, extracellular signal-regulated MAP kinase; IKK, IκB kinase; IκB, inhibitor kappa B; IRAK, interleukin-1 receptor-associated kinase; JNK, c-Jun N-terminal kinase; MAL, myelin and lymphocyte; MAP, mitogen-activated protein; MD2, lymphocyte 96 antigen; MEKK, MAP/ERK kinase kinase; MKK, MAP kinase kinase; MSK, mitogen- and stress-activated kinase; MYD88, myeloid differentiation primary response 88; NEMO, NF-κB essential modulator; NF-κB, nuclear factor kappa B; p38, p38 MAP kinase; p50, NF-κB subunit 1; p65, NF-κB subunit 3 or RELA, v-rel avian reticuloendotheliosis viral oncogene homolog A; RIP2, receptor interacting protein-2; TAB, TAK1-binding protein; TAK, TGF-β-activated kinase; TIR, Toll/interleukin-1 receptor; TRAF, tumor necrosis factor receptor-associated factor; TRAM, translocating chain-associating membrane; TRIAD3/RNF216, ring finger protein 216; TRIF, TIR-domain-containing adapter-inducing interferon-β; TOLLIP, Toll interacting protein; UBC13, ubiquitin-conjugating enzyme 13; UEV1A, ubiquitin-conjugating enzyme variant 1A.
